iECNA114_1301: Nucleotides and nucleic acids
Organism: Escherichia coli NA114
1 reaction.
The model file names no subsystems; reactions are grouped by the subsystem or pathway that their identifiers have in BiGG, VMH, KEGG or MetaCyc, so a group may be only a fragment of its pathway.

1. Uricase, EC 1.7.3.3
   2 H2O + O2 + Urate -> Allantoin + CO2 + Hydrogen peroxide  (cytosol)